Caption: The pathways for LC3-associated phagocytosis (LAP autophagy), exosome biogenesis and release, and macroautophagy are indicated. The last stage of progression for all three pathways can be fusion with lysosomes for degradation of vesicular components. For the exosome pathway, the MVB can either be shuttled to the plasma membrane to release exosomes or fuse with autophagosome from the autophagy pathway to form amphisomes that subsequently fuse with lysosomes. Arrows between the pathways indicate the nature of the crosstalk between them, with the red line indicating inhibition and black arrows indicating activation or interaction. LC3 protein has been shown to negatively regulate exosome release while ATG5 and ATG16L1 proteins show positive regulation. CD63 and Alix proteins associated with released exosomes induce autophagy. It is not clear at this time whether regulatory cross talk exists between the LAP process and exosome biogenesis and release pathways.
Paper: The Messenger Apps of the cell: Extracellular Vesicles as Regulatory Messengers of Microglial Function in the CNS. Adeyemi A. Olanrewaju, et al. J Neuroimmune Pharmacol. ;15(3):473-486. PMC7483331, F1
Pathway figure: Exosome-Autophagy Interplay
